dodecanoyl-[acyl-carrier-protein] hydrolase
KEGG reaction R04014

Equation
Dodecanoyl-[acyl-carrier protein] + H2O <=> Acyl-carrier protein + Dodecanoic acid

Compounds
H2O (C00001, H2O)
Acyl-carrier protein (C00229, HSR)
Dodecanoic acid (C02679, C12H24O2)
Dodecanoyl-[acyl-carrier protein] (C05223, C12H23OSR)

Substrate-product pairs
Dodecanoic acid / Dodecanoyl-[acyl-carrier protein] (RC00014)
Acyl-carrier protein / Dodecanoyl-[acyl-carrier protein] (RC00039)

Pathways
Fatty acid biosynthesis (map00061)
Prodigiosin biosynthesis (map00333)
Metabolic pathways (map01100)
Biosynthesis of secondary metabolites (map01110)

Modules
Undecylprodigiosin biosynthesis, L-proline => undecylprodigiosin (M00838)

Enzymes
oleoyl-[acyl-carrier-protein] hydrolase (EC 3.1.2.14)
dodecanoyl-[acyl-carrier-protein] hydrolase (EC 3.1.2.21)

Orthologs
medium-chain acyl-[acyl-carrier-protein] hydrolase (MCH, K01071): human OLAH
fatty acyl-ACP thioesterase B (FATB, K10781): Arabidopsis FATB
thioesterase (redJ, K21791)

Cross-references
RHEA: 30122
